aromatic aldehyde:NAD+ oxidoreductase
KEGG reaction R01486

Equation:
Aromatic aldehyde + NAD+ + H2O <=> Aromatic acid + NADH + H+

Compounds:
* H2O (C00001, H2O)
* NAD+ (C00003, C21H28N7O14P2)
* NADH (C00004, C21H29N7O14P2)
* H+ (C00080, H)
* Aromatic aldehyde (C00193, C7H6O)
* Aromatic acid (C00539, C7H6O2)

Substrate-product pairs:
* NAD+ / NADH (RC00001)
* Aromatic aldehyde / Aromatic acid (RC00075)

Enzymes:
* aryl-aldehyde dehydrogenase (EC 1.2.1.29)

Comment:
* general reaction

Cross-references:
* RHEA: 11807
